1,2-beta-oligomannan phosphorylase
Rhea reaction RHEA:49408

Enzyme classification: EC 2.4.1.340, 1,2-beta-oligomannan phosphorylase
Equation: [(1->2)-beta-D-mannosyl](n) + phosphate = [(1->2)-beta-D-mannosyl](n-1) + alpha-D-mannose 1-phosphate
Participants:
- [(1->2)-beta-D-mannosyl](n): POLYMER:12390; formula H2O(C6H10O5)n, charge (0)(0)n; polymer of CHEBI:59573
- phosphate [hydrogenphosphate]: CHEBI:43474; formula HO4P, charge -2; SMILES O=P([O-])([O-])O
- [(1->2)-beta-D-mannosyl](n-1): POLYMER:12391; formula H2O(C6H10O5)n-1, charge (0)(0)n-1; polymer of CHEBI:59573
- alpha-D-mannose 1-phosphate [α-D-mannose 1-phosphate(2−)]: CHEBI:58409; formula C6H11O9P, charge -2; SMILES O=P([O-])([O-])O[C@H]1O[C@H](CO)[C@@H](O)[C@H](O)[C@@H]1O
Status: approved, chemically balanced.
Cross-references: KEGG R11397; MetaCyc RXN-17502

Enzymes curated in Swiss-Prot (1 proteins, 1 organisms):
- Thermoanaerobacter sp. (strain X514): Teth514_1788, 1,2-beta-oligomannan phosphorylase (B0K2C2; physiological direction left-to-right; experimental; PMID:25500577)

Literature: PMID:25500577
